Inositol triphosphate receptor activation leads to Increased, glutamate
Key event relationship 3037, AOP-Wiki
Upstream event: Inositol triphosphate receptor activation
Downstream event: Increased, glutamate

Part of:
- Co-activation of IP3R and RyR leads to reduced IQ and increased socio-economic burden through non-cholinergic mechanisms (AOP 490)